Organism: Rattus norvegicus
Source: iPTMnet
Note: the organism is that of the substrates

Substrates (phosphorylation sites) (3):
- Ryr2 (ryanodine receptor 2): S2798 (UniProt); S2804 (UniProt); PMID 18755143
- Kcnd3 (potassium voltage-gated channel subfamily D member 3): S569 (UniProt); PMID 15456698
- Cacnb2 (calcium voltage-gated channel auxiliary subunit beta 2): T549 (UniProt); PMID 20194790

Enzyme: CaMK2D
